Transcription factor: XRCC4 (X-ray repair cross complementing 4)
Species: Homo sapiens
Database: OmniPath curated transcription factor targets

Targets, with the resources that list them (39):
- TXNRD2 (thioredoxin reductase 2): ENCODE-proximal
- TOP3B (DNA topoisomerase III beta): ENCODE-proximal
- PPIL2 (peptidylprolyl isomerase like 2): ENCODE-proximal
- YPEL1 (yippee like 1): ENCODE-proximal
- UBE2L3 (ubiquitin conjugating enzyme E2 L3): ENCODE-proximal
- GNAZ (G protein subunit alpha z): ENCODE-proximal
- NBPF1 (NBPF member 1): ENCODE-proximal
- SERPIND1 (serpin family D member 1): ENCODE-proximal
- PI4KA (phosphatidylinositol 4-kinase alpha): ENCODE-proximal
- SNAP29 (synaptosome associated protein 29): ENCODE-proximal
- ZNF280B (zinc finger protein 280B): ENCODE-proximal
- PDE4DIP (phosphodiesterase 4D interacting protein): ENCODE-proximal
- IGLL5 (immunoglobulin lambda like polypeptide 5): ENCODE-proximal
- SDF2L1 (stromal cell derived factor 2 like 1): ENCODE-proximal
- ANKRD30BL (ankyrin repeat domain 30B like): ENCODE-proximal
- CCDC116 (coiled-coil domain containing 116): ENCODE-proximal
- ZNF718 (zinc finger protein 718): ENCODE-proximal
- ZNF595 (zinc finger protein 595): ENCODE-proximal
- AIF1L (allograft inflammatory factor 1 like): ENCODE-proximal
- THAP7 (THAP domain containing 7): ENCODE-proximal
- YDJC (YdjC chitooligosaccharide deacetylase homolog): ENCODE-proximal
- COMT (catechol-O-methyltransferase): ENCODE-proximal
- LAMC3 (laminin subunit gamma 3): ENCODE-proximal
- TANGO2 (transport and golgi organization 2 homolog): ENCODE-proximal
- CROCCP2 (CROCC pseudogene 2): ENCODE-proximal
- FIBCD1 (fibrinogen C domain containing 1): ENCODE-proximal
- QRFP (pyroglutamylated RFamide peptide): ENCODE-proximal
- PPM1F (protein phosphatase, Mg2+/Mn2+ dependent 1F): ENCODE-proximal
- LZTR1 (leucine zipper like post translational regulator 1): ENCODE-proximal
- ARVCF (ARVCF delta catenin family member): ENCODE-proximal
- RAB36 (RAB36, member RAS oncogene family): ENCODE-proximal
- CRKL (CRK like proto-oncogene, adaptor protein): ENCODE-proximal
- NUP214 (nucleoporin 214): ENCODE-proximal
- ZNF280A (zinc finger protein 280A): ENCODE-proximal
- PRAME (PRAME nuclear receptor transcriptional regulator): ENCODE-proximal
- BCR (BCR activator of RhoGEF and GTPase): ENCODE-proximal
- RSPH14 (radial spoke head 14 homolog): ENCODE-proximal
- MAPK1 (mitogen-activated protein kinase 1): ENCODE-proximal
- ABL1 (ABL proto-oncogene 1, non-receptor tyrosine kinase): ENCODE-proximal
